MNXR201413: reaction in the MetaNetX namespace

Reaction: H(+) (MNXM1) + cortisol (MNXM730404) + NADPH (MNXM738702) = NADP(+) (MNXM5) + 20beta-dihydrocortisol (MNXM745771)
Mass and charge balanced.
Compounds:
- H(+) (MNXM1; mnx:PROTON), H, charge 1, SMILES [H+]
- cortisol (MNXM730404; chebi:17650), C21H30O5, charge 0, SMILES C[C@]12CCC(=O)C=C1CC[C@@H]1[C@@H]2[C@@H](O)C[C@@]2(C)[C@H]1CC[C@]2(O)C(=O)CO
- NADPH (MNXM738702; chebi:57783), C21H26N7O17P3, charge -4, SMILES NC(=O)C1=CN([C@@H]2O[C@H](COP(=O)([O-])OP(=O)([O-])OC[C@H]3O[C@@H](N4C=NC5=C4N=CN=C5N)[C@H](OP(=O)([O-])[O-])[C@@H]3O)[C@@H](O)[C@H]2O)C=CC1
- NADP(+) (MNXM5; chebi:58349), C21H25N7O17P3, charge -3, SMILES NC(=O)C1=CC=C[N+]([C@@H]2O[C@H](COP(=O)([O-])OP(=O)([O-])OC[C@H]3O[C@@H](N4C=NC5=C4N=CN=C5N)[C@H](OP(=O)([O-])[O-])[C@@H]3O)[C@@H](O)[C@H]2O)=C1
- 20beta-dihydrocortisol (MNXM745771; chebi:139311), C21H32O5, charge 0, SMILES C[C@]12CCC(=O)C=C1CC[C@@H]1[C@@H]2[C@@H](O)C[C@@]2(C)[C@H]1CC[C@]2(O)[C@H](O)CO

The same reaction in each source database:
- Rhea 70215: cortisol + NADPH + H(+) = 20beta-dihydrocortisol + NADP(+)
